Kanosamine Biosynthesis

ModelSEED biochemistry holds 8 reactions in this class.

Broader classes: Sugar Derivative Biosynthesis; Secondary Metabolite Biosynthesis

Pathways whose reactions all fall in this class (2):
- kanosamine biosynthesis I (5 reactions)
- kanosamine biosynthesis II (3 reactions)